5-Hydroxytryptamine degredation
Source: PANTHER, through Pathway Commons. Organism: Homo sapiens.
Pathway Commons derived these pairs by rule from the database's reactions. Any PMIDs belong to those reactions, and may not test the pair.

Relations between its molecules:
- IL4I1 catalyses a step that precedes the step catalysed by ALDH16A1, ALDH1A1, ALDH1A2, ALDH1A3, ALDH1B1, ALDH1L1, ALDH1L2, ALDH2, ALDH3A1, ALDH3A2, ALDH3B2, ALDH4A1, ALDH7A1, ALDH8A1, ALDH9A1.
- MAOA catalyses a step that precedes the step catalysed by ALDH16A1, ALDH1L1, ALDH1L2, ALDH4A1, ALDH8A1; ALDH1A1, ALDH1A2, ALDH7A1, ALDH9A1 [PMID 4156831, 8920635, 9653080, 9884322, 9924972, 15035803 and 2 more]; ALDH1A3 [PMID 2071588, 3753983, 6422947, 8255365, 8920635, 9653080 and 8 more]; ALDH1B1 [PMID 4156831]; ALDH2 [PMID 3526948, 4156831, 8605195, 10631996, 11134050, 11812236]; ALDH3A1, ALDH3B2 [PMID 2071588, 3753983, 4156831, 6422947, 8255365, 8920635 and 9 more]; ALDH3A2 [PMID 3996536, 4156831, 8920635, 9653080, 9884322, 9924972 and 5 more].
- MAOB catalyses a step that precedes the step catalysed by ALDH16A1, ALDH1L1, ALDH1L2, ALDH4A1, ALDH8A1; ALDH1A1, ALDH1A2, ALDH7A1, ALDH9A1 [PMID 4156831, 8920635, 9653080, 9884322, 9924972, 15035803 and 2 more]; ALDH1A3 [PMID 2071588, 3753983, 6422947, 8255365, 8920635, 9653080 and 8 more]; ALDH1B1 [PMID 4156831]; ALDH2 [PMID 4156831, 8605195, 10631996, 11134050]; ALDH3A1, ALDH3B2 [PMID 2071588, 3753983, 4156831, 6422947, 8255365, 8920635 and 9 more]; ALDH3A2 [PMID 3996536, 4156831, 8920635, 9653080, 9884322, 9924972 and 5 more].
- serotonin is consumed under control of IL4I1; MAOA [PMID 10647887, 18361446, 21405131, 22023459, 23009399, 26721607 and 1 more]; MAOB [PMID 26721607].
- Each of ALDH16A1, ALDH1A1, ALDH1A2, ALDH1A3, ALDH1L1, ALDH1L2, ALDH3A1, ALDH3A2, ALDH3B2, ALDH7A1, ALDH8A1, ALDH9A1 controls production of (5-hydroxyindol-3-yl)acetic acid.
- Each of ALDH1B1, ALDH4A1 controls production of (5-hydroxyindol-3-yl)acetic acid [PMID 11306106].
- ALDH2 controls production of (5-hydroxyindol-3-yl)acetic acid [PMID 8778744, 11306106, 17010132].

Genes (18): ALDH16A1, ALDH1A1, ALDH1A2, ALDH1A3, ALDH1B1, ALDH1L1, ALDH1L2, ALDH2, ALDH3A1, ALDH3A2, ALDH3B2, ALDH4A1, ALDH7A1, ALDH8A1, ALDH9A1, IL4I1, MAOA, MAOB
Small molecules (2): (5-hydroxyindol-3-yl)acetic acid; serotonin